A compound

[Properties]
  Formula: C21H36O2
  Exact mass: 320.2715
  Mol weight: 320.5093

The compound described above: 3-Ethyl-5alpha-androstane-3alpha,17beta-diol
KEGG compound C15198

[Cross-references]
  PubChem: 17396195
  ChEBI: 79713
  NIKKAJI: J2.790.758J
